Candidate Homo sapiens genes, from OCR of the figure and alias matching: IL1A, CXCR4, IL6, CXCL12, IL1B, IL11, CCL20, IL4, CCR6, OSM, IL13, CCR9, LIF, IL23R, IL23A, CNTF, CCR7, IL7, IL7R, CD40, CD40LG, TSLP, CXCL3, CCR2, IL17B, IL17RB, CCL4, CXCL6, CCL3, CCR5, CXCL10, CXCR3, CCR1, IL1R2, TPO, MPL, IL2, CCR3, IL15, TNF, CCL21, IL1RAP, CCL5

Caption: (A) Cytokine-cytokine receptor interaction signaling pathway map in the male group. Genes in orange were upregulated in males and those in gray were not significantly differentially expressed. (B) Cytokine-cytokine receptor interaction signaling pathway map in the female group. Genes in orange were upregulated in females and those in gray were not significantly different.
Paper: Influence of neonatal gender on cord blood CD34+ cell amplification and gene expression. Liping Zhou, et al. Exp Ther Med. 2019 Jul;18(1):105-118. PMC6566080, F9
Pathway figure: Cytokine-cytokine receptor interaction signaling pathway map in the male group
